Pathway figure: Modulators of Nucleoside Metabolism in the Therapy of Brain Diseases
Paper: Modulators of Nucleoside Metabolism in the Therapy of Brain Diseases. Detlev Boison. Curr Top Med Chem. ;11(8):1068-1086. PMC3081367, F1

Caption: Within the central nervous system degradation of ATP constitutes the major source for synaptic adenosine, whereas the de novo synthesis plays only a minor role. In brain the major pathway for the removal of adenosine is its phosphorylation to AMP by adenosine kinase; alternatively, adenosine can be dephosphorylated by adenosine deaminase into inosine. Adenosine is a ubiquitous endproduct of transmethylation reactions. However, when adenosine levels increase the equilibrium of the s-adenosyl homocysteine (SAH) hydrolase reaction is shifted towards synthesis of SAH, resulting in the inhibition of transmethylation reactions.
